Pathway: terpenoid biosynthesis
Organism: Arabidopsis thaliana (Mouse-ear cress)

Class: Secondary metabolite biosynthesis

Member: Alpha-barbatene synthase, gene BS (At5g44630), UniProt Q4KSH9, EC 4.2.3.69, 4.2.3.55, 4.2.3.47, 4.2.3.95, 4.2.3.65, 4.2.3.78, 4.2.3.123, 4.2.3.79
  (2E,6E)-farnesyl diphosphate => (+)-alpha-barbatene + diphosphate [RHEA:29499] PMID:15918888
  (2E,6E)-farnesyl diphosphate => (+)-thujopsene + diphosphate [RHEA:30375] PMID:15918888
  (2E,6E)-farnesyl diphosphate => (+)-beta-chamigrene + diphosphate [RHEA:30379] PMID:15918888
  (2E,6E)-farnesyl diphosphate => (+)-beta-barbatene + diphosphate [RHEA:81463] PMID:15918888
  (2E,6E)-farnesyl diphosphate => beta-sesquiphellandrene + diphosphate [RHEA:32699] PMID:15918888
  (2E,6E)-farnesyl diphosphate => (S)-beta-bisabolene + diphosphate [RHEA:28266] PMID:15918888
  (2E,6E)-farnesyl diphosphate => (-)-alpha-cuprenene + diphosphate [RHEA:32027] PMID:15918888
  (2E,6E)-farnesyl diphosphate => alpha-zingiberene + diphosphate [RHEA:28643] PMID:15918888
  (2E,6E)-farnesyl diphosphate => beta-acoradiene + diphosphate [RHEA:68520] PMID:15918888
  (2E,6E)-farnesyl diphosphate => (E)-beta-farnesene + diphosphate [RHEA:27425] PMID:15918888
  Cofactors: Mg(2+), Mn(2+)
  Location: Cytoplasm
  Evidence for the pathway: experimental (PMID:15918888)
Member: Dimethylnonatriene synthase, gene CYP82G1 (At3g25180), UniProt Q9LSF8, EC 1.14.14.59, 1.14.14.58
  (3S,6E)-nerolidol + reduced [NADPH--hemoprotein reductase] + O2 = (3E)-4,8-dimethylnona-1,3,7-triene + but-3-en-2-one + oxidized [NADPH--hemoprotein reductase] + 2 H2O + H(+) [RHEA:55424] PMID:21088219
  (6E,10E)-geranyllinalool + reduced [NADPH--hemoprotein reductase] + O2 = (3E,7E)-4,8,12-trimethyltrideca 1,3,7,11-tetraene + but-3-en-2-one + oxidized [NADPH--hemoprotein reductase] + 2 H2O + H(+) [RHEA:13545] PMID:21088219
  Cofactors: heme
  Location: Membrane; Single-pass membrane protein
  Function: Involved in the biosynthesis of homoterpenes, attractants of herbivores parasitoids and predators (e.g. predatory mites and parasitoid wasps) (PubMed:21334702). Catalyzes the conversion of the C20 (E,E)-geranyllinalool to C16-homoterpene 4,8,12-trimethyltrideca-1,3,7,11-tetraene (TMTT) of the C15 (E)-nerolidol to C11-homoterpene (E)-4,8-dimethyl-1,3,7-nonatriene (DMNT); these volatile compounds are produced upon insect herbivore attack and emitted from flowers and vegetative tissues during herbivore feeding (PubMed:21088219). Required during resistance responses to the fungus Alternaria brassicae (PubMed:29271603). Prevents oviposition of the phloem-feeding insect cabbage whitefly (Aleyrodes proletella) (PubMed:26699853).
  Evidence for the pathway: experimental (PMID:21088219)
Member: Ent-kaur-16-ene synthase, chloroplastic, gene GA2 (At1g79460), UniProt Q9SAK2, EC 4.2.3.19
  ent-copalyl diphosphate => ent-kaur-16-ene + diphosphate [RHEA:22220] PMID:17456599, PMID:9536043
  Cofactors: Mg(2+)
  Location: Plastid, chloroplast
  Evidence for the pathway: experimental (PMID:17456599)
Member: (E,E)-geranyllinalool synthase, gene GES (At1g61120), UniProt Q93YV0, EC 4.2.3.144
  (2E,6E,10E)-geranylgeranyl diphosphate + H2O = (6E,10E)-geranyllinalool + diphosphate [RHEA:38155] PMID:18398052, PMID:18842097
  Cofactors: Mg(2+), Mn(2+)
  Location: Cytoplasm
  Evidence for the pathway: experimental (PMID:18398052, PMID:18842097)
Member: Terpenoid synthase 1, gene TPS01 (At4g15870), UniProt O23651, EC 4.2.3.-
  Cofactors: Mg(2+), Mn(2+)
  Location: Cytoplasm
Member: (E)-beta-ocimene synthase, chloroplastic, gene TPS02, UniProt P0CJ43, EC 4.2.3.-, 4.2.3.46
  (2E,6E)-farnesyl diphosphate = (3E,6E)-alpha-farnesene + diphosphate [RHEA:27421] PMID:20463089
  Cofactors: Mg(2+), Mn(2+)
  Location: Plastid, chloroplast
Member: Terpenoid synthase 3, chloroplastic, gene TPS03 (At4g16740), UniProt A4FVP2, EC 4.2.3.106, 4.2.3.46
  (2E,6E)-farnesyl diphosphate => (3E,6E)-alpha-farnesene + diphosphate [RHEA:27421] PMID:20463089
  (2E)-geranyl diphosphate => (E)-beta-ocimene + diphosphate [RHEA:32691] PMID:12624761, PMID:20463089
  Cofactors: Mg(2+), Mn(2+), K(+)
  Location: Cytoplasm. Plastid, chloroplast stroma
  Function: Predominantly involved in sesquiterpenes (C15) biosynthesis. Using FPP as substrate, the major product is (E,E)-alpha-farnesene with minor amounts of (Z,E)-alpha-farnesene and (E,E)-beta-farnesene. Using GPP as substrate, could also be able in vitro to synthesize monoterpene (C10) with (E)-beta-ocimene as the major product and with (Z)-beta-ocimene and myrcene as minor products.
  Evidence for the pathway: experimental (PMID:20463089)
Member: Putative terpenoid synthase 5, gene TPS05 (At2g23230), UniProt O22184, EC 4.2.3.-
  Cofactors: Mg(2+), Mn(2+)
  Location: Cytoplasm
Member: Dolabella-3,7-dien-18-ol synthase TPS06, gene TPS06 (At1g70080), UniProt Q84UU9, EC 4.2.3.167
  (2E,6E,10E)-geranylgeranyl diphosphate + H2O = (3E,7E)-dolabella-3,7-dien-18-ol + diphosphate [RHEA:16345] PMID:27933080
  Cofactors: Mg(2+), Mn(2+)
  Location: Cytoplasm
  Evidence for the pathway: curator inference
Member: Putative terpenoid synthase 7, gene TPS07 (At4g20200), UniProt O65434, EC 4.2.3.-
  Cofactors: Mg(2+), Mn(2+)
  Location: Cytoplasm
Member: Terpenoid synthase 8, gene TPS08 (At4g20210), UniProt O65435, EC 4.2.3.195
  (2E,6E,10E)-geranylgeranyl diphosphate = rhizathalene A + diphosphate [RHEA:55216] PMID:23512856
  Cofactors: Mg(2+), Mn(2+)
  Location: Plastid
  Function: Catalyzes the synthesis of the semivolatile diterpene rhizatalene A.
Member: Terpenoid synthase 9, gene TPS09 (At4g20230), UniProt Q8L7G4, EC 4.2.3.-
  Cofactors: Mg(2+), Mn(2+)
  Location: Cytoplasm
  Function: Involved in terpene biosynthesis in roots. Possesses diterpene (C20) synthase activity in vitro. Does not seem to be involved in sesquiterpene (C15) biosynthesis.
  Evidence for the pathway: curator inference
Member: Tricyclene synthase, chloroplastic, gene TPS10 (At2g24210), UniProt Q9ZUH4, EC 4.2.3.105, 4.2.3.106, 4.2.3.15
  (2E)-geranyl diphosphate => beta-myrcene + diphosphate [RHEA:16965] PMID:10700382
  (2E)-geranyl diphosphate => tricyclene + diphosphate [RHEA:32687] PMID:10700382
  (2E)-geranyl diphosphate => (E)-beta-ocimene + diphosphate [RHEA:32691] PMID:10700382
  Cofactors: Mg(2+), Mn(2+)
  Location: Plastid, chloroplast stroma
Member: (Z)-gamma-bisabolene synthase 1, gene TPS12 (At4g13280), UniProt Q9T0J9, EC 4.2.3.40
  (2E,6E)-farnesyl diphosphate = (Z)-gamma-bisabolene + diphosphate [RHEA:26081] PMID:16297850
  Cofactors: Mg(2+), Mn(2+)
  Location: Cytoplasm
  Function: Involved in sesquiterpene (C15) biosynthesis. The major product is (Z)-gamma-bisabolene with minor amounts of (E)-nerolidol and alpha-bisabolol.
Member: (Z)-gamma-bisabolene synthase 2, gene TPS13 (At4g13300), UniProt Q9T0K1, EC 4.2.3.40
  (2E,6E)-farnesyl diphosphate = (Z)-gamma-bisabolene + diphosphate [RHEA:26081] PMID:16297850
  Cofactors: Mg(2+), Mn(2+)
  Location: Cytoplasm
  Function: Involved in sesquiterpene (C15) biosynthesis. The major product is (Z)-gamma-bisabolene with minor amounts of (E)-nerolidol and alpha-bisabolol.
Member: S-(+)-linalool synthase, chloroplastic, gene TPS14 (At1g61680), UniProt Q84UV0, EC 4.2.3.25
  (2E)-geranyl diphosphate + H2O => (S)-linalool + diphosphate [RHEA:24116] PMID:12566586
  Cofactors: Mg(2+), Mn(2+)
  Location: Plastid, chloroplast
Member: Terpenoid synthase 15, gene TPS15 (At3g29190), UniProt Q9LS76, EC 4.2.3.-
  Cofactors: Mg(2+), Mn(2+)
  Location: Cytoplasm
Member: Putative terpenoid synthase 16, gene TPS16 (At3g29110), UniProt Q9LVP7, EC 4.2.3.-
  Cofactors: Mg(2+), Mn(2+)
  Location: Cytoplasm
Member: Terpenoid synthase 17, gene TPS17 (At3g14490), UniProt Q9LRR2, EC 4.2.3.-
  Cofactors: Mg(2+), Mn(2+)
  Location: Cytoplasm
Member: Terpenoid synthase 18, gene TPS18 (At3g14520), UniProt Q9LUE2, EC 4.2.3.-
  Cofactors: Mg(2+), Mn(2+)
  Location: Cytoplasm
Member: Terpenoid synthase 19, gene TPS19 (At3g14540), UniProt Q9LUE0, EC 4.2.3.-
  Cofactors: Mg(2+), Mn(2+)
  Location: Cytoplasm
Member: Bifunctional dolabella-3,7-dien-18-ol synthase/dolathalia-3,7,11-triene synthase TPS20, chloroplastic, gene TPS20 (AXX17_At5g46650), UniProt A0A178U9Y5, EC 4.2.3.167, 4.2.3.168
  (2E,6E,10E)-geranylgeranyl diphosphate + H2O = (3E,7E)-dolabella-3,7-dien-18-ol + diphosphate [RHEA:16345] PMID:27933080
  (2E,6E,10E)-geranylgeranyl diphosphate = (3E,7E)-dolathalia-3,7,11-triene + diphosphate [RHEA:54040] PMID:27933080
  Cofactors: Mg(2+), Mn(2+)
  Location: Plastid, chloroplast
  Function: Involved in the biosynthesis of diterpenes in roots. Possesses dolabella-3,7-dien-18-ol synthase activity and dolathalia-3,7,11-triene synthase activity in vitro. Catalyzes the formation of dolabella-3,7-dien-18-ol and dolathalia-3,7,11-triene from geranygeranyl diphosphate (GGPP). Does not seem to be involved in sesquiterpene biosynthesis.
  Evidence for the pathway: curator inference
Member: Alpha-humulene/(-)-(E)-beta-caryophyllene synthase, gene TPS21 (At5g23960), UniProt Q84UU4, EC 4.2.3.-, 4.2.3.57, 4.2.3.133, 4.2.3.104
  (2E,6E)-farnesyl diphosphate => (-)-(E)-beta-caryophyllene + diphosphate [RHEA:28294] PMID:15918888
  (2E,6E)-farnesyl diphosphate => alpha-copaene + diphosphate [RHEA:33991] PMID:15918888
  (2E,6E)-farnesyl diphosphate => alpha-humulene + diphosphate [RHEA:31895] PMID:15918888
  (2E,6E)-farnesyl diphosphate => (1S,2S,4R)-beta-elemene + diphosphate [RHEA:68712] PMID:15918888
  Cofactors: Mg(2+), Mn(2+)
  Location: Cytoplasm
  Function: Involved in sesquiterpene (C15) biosynthesis. The major products are beta-caryophyllene and alpha-humulene. Does not convert geranyl diphosphate (GPP) to any monoterpenes.
  Evidence for the pathway: experimental (PMID:15918888)
Member: Terpenoid synthase 22, gene TPS22 (At1g33750), UniProt Q9LQ27, EC 4.2.3.-
  Cofactors: Mg(2+), Mn(2+)
  Location: Cytoplasm
  Function: Involved in terpene biosynthesis in roots. Possesses sesquiterpene (C15) synthase activity in vitro. Does not seem to be involved in diterpene (C20) biosynthesis.
  Evidence for the pathway: curator inference
Member: 1,8-cineole synthase 2, chloroplastic, gene TPS23 (At3g25830), UniProt P0DI77, EC 4.2.3.108
  (2E)-geranyl diphosphate + H2O = 1,8-cineole + diphosphate [RHEA:32543] PMID:15299125
  Cofactors: Mg(2+), Mn(2+)
  Location: Plastid, chloroplast
Member: Beta-myrcene/(E)-beta-ocimene synthase 2, chloroplastic, gene TPS24 (At3g25810), UniProt Q9LRZ6, EC 4.2.3.15
  (2E)-geranyl diphosphate = beta-myrcene + diphosphate [RHEA:16965] PMID:12566586
  Cofactors: Mg(2+), Mn(2+)
  Location: Plastid, chloroplast
  Evidence for the pathway: curator inference (PMID:12566586)
Member: Terpenoid synthase 25, gene TPS25 (At3g29410), UniProt Q9LIA1, EC 4.2.3.-
  Cofactors: Mg(2+), Mn(2+)
  Location: Cytoplasm
  Function: Involved in terpene biosynthesis in roots. Possesses sesquiterpene (C15) synthase activity in vitro. Does not seem to be involved in diterpene (C20) biosynthesis.
  Evidence for the pathway: curator inference
Member: Terpenoid synthase 26, gene TPS26 (At1g66020), UniProt Q9C8E3, EC 4.2.3.-
  Cofactors: Mg(2+), Mn(2+)
  Location: Cytoplasm
  Function: Involved in terpene biosynthesis in roots. Possesses sesquiterpene (C15) synthase activity and diterpene (C20) synthase activity in vitro.
  Evidence for the pathway: curator inference
Member: 1,8-cineole synthase 1, chloroplastic, gene TPS27 (At3g25820), UniProt P0DI76, EC 4.2.3.108
  (2E)-geranyl diphosphate + H2O = 1,8-cineole + diphosphate [RHEA:32543] PMID:15299125
  Cofactors: Mg(2+), Mn(2+)
  Location: Plastid, chloroplast
Member: Terpenoid synthase 28, gene TPS28 (At1g48800), UniProt Q9C748, EC 4.2.3.-
  Cofactors: Mg(2+), Mn(2+)
  Location: Cytoplasm
Member: Terpenoid synthase 29, gene TPS29 (At1g31950), UniProt Q9C6W6, EC 4.2.3.-
  Cofactors: Mg(2+), Mn(2+)
  Location: Cytoplasm
Member: Terpenoid synthase 30, gene TPS30 (At3g32030), UniProt Q9LH31, EC 4.2.3.-
  Cofactors: Mg(2+), Mn(2+)
  Location: Cytoplasm
  Function: Involved in terpene biosynthesis in roots. Possesses sesquiterpene (C15) synthase activity and diterpene (C20) synthase activity in vitro.
  Evidence for the pathway: curator inference
